# ACIAD3613 regulon

Organism: Acinetobacter sp. ADP1
Source: RegPrecise 3
Regulator type: Transcription factor
Size: 1 genes in 1 operons
Method: comparative genomics reconstruction; positions are relative to the first gene's start codon

Regulated operons:
Operon AB57_3895
  Site: ATCTGTACTTC-(18)-ATCTGTAATGG at -90 (score 8.4)
  AB57_3895 (ACIAD3614): hypothetical protein

Regulator family: GntR/MocR
Regulator locus tag: ACIAD3613
Regulog: ACIAD3613 - Moraxellaceae
